Curated chemical-gene interactions, Comparative Toxicogenomics Database
Organism: Rattus norvegicus

Interactions in context:
- 6-isopropoxy-9-oxoxanthene-2-carboxylic acid inhibits the reaction [[sodium bisulfite co-treated with the compound] results in increased cleavage of CASP3 protein] (PMID 21873648)
- Ascorbic Acid inhibits the reaction [[sodium bisulfite co-treated with the compound] results in increased cleavage of CASP3 protein] (PMID 21873648)
- Dizocilpine Maleate inhibits the reaction [[sodium bisulfite co-treated with the compound] results in increased cleavage of CASP3 protein] (PMID 21873648)
- KT 5720 inhibits the reaction [[sodium bisulfite co-treated with the compound] results in increased cleavage of CASP3 protein] (PMID 21873648)
- N-(2-(4-bromocinnamylamino)ethyl)-5-isoquinolinesulfonamide inhibits the reaction [[sodium bisulfite co-treated with the compound] results in increased cleavage of CASP3 protein] (PMID 21873648)
- N-(2-cyclohexyloxy-4-nitrophenyl)methanesulfonamide inhibits the reaction [[sodium bisulfite co-treated with the compound] results in increased cleavage of CASP3 protein] (PMID 21873648)
- PTGS2 protein affects the susceptibility to [[sodium bisulfite co-treated with the compound] results in increased cleavage of CASP3 protein] (PMID 21873648)
- [sodium bisulfite co-treated with the compound] results in increased cleavage of CASP3 protein (PMID 21873648)
- Vitamin E inhibits the reaction [[sodium bisulfite co-treated with the compound] results in increased cleavage of CASP3 protein] (PMID 21873648)
- [sodium bisulfite co-treated with the compound] results in increased expression of PTGER2 protein (PMID 21873648)
- [sodium bisulfite co-treated with the compound] results in increased expression of PTGER4 protein (PMID 21873648)
- [sodium bisulfite co-treated with the compound] results in increased expression of PTGES mRNA (PMID 21873648)
- [sodium bisulfite co-treated with the compound] results in increased expression of PTGES2 mRNA (PMID 21873648)
- [SC 560 results in decreased activity of PTGS1 protein] promotes the reaction [[N-(2-cyclohexyloxy-4-nitrophenyl)methanesulfonamide results in decreased activity of PTGS2 protein] inhibits the reaction [[sodium bisulfite co-treated with the compound] results in increased abundance of Dinoprostone]] (PMID 21873648)
- Ascorbic Acid inhibits the reaction [[sodium bisulfite co-treated with the compound] results in increased expression of PTGS2 protein] (PMID 21873648)
- N-(2-cyclohexyloxy-4-nitrophenyl)methanesulfonamide inhibits the reaction [[sodium bisulfite co-treated with the compound] results in increased expression of PTGS2 protein] (PMID 21873648)
- [N-(2-cyclohexyloxy-4-nitrophenyl)methanesulfonamide results in decreased activity of PTGS2 protein] inhibits the reaction [[sodium bisulfite co-treated with the compound] results in increased abundance of Cyclic AMP] (PMID 21873648)
- [N-(2-cyclohexyloxy-4-nitrophenyl)methanesulfonamide results in decreased activity of PTGS2 protein] inhibits the reaction [[sodium bisulfite co-treated with the compound] results in increased abundance of Dinoprostone] (PMID 21873648)
- [sodium bisulfite co-treated with the compound] results in increased expression of PTGS2 protein (PMID 21873648)
- Vitamin E inhibits the reaction [[sodium bisulfite co-treated with the compound] results in increased expression of PTGS2 protein] (PMID 21873648)

Compound: sodium sulfite (MeSH C025026)
